C7a-C7a:O7a+*-*+O7a:C2b+O6a-C2b+O6a
KEGG reaction class RC02879 (atom-type changes at the reaction centre, the different atoms and the matched atoms)

Substrate-product pairs:
  Sinapine / 1-O-Sinapoyl-beta-D-glucose
  1-O-Sinapoyl-beta-D-glucose / Sinapoyl malate

Reactions:
  D-Glucose + Sinapine <=> 1-O-Sinapoyl-beta-D-glucose + Choline (R03075)
  1-O-Sinapoyl-beta-D-glucose + (S)-Malate <=> D-Glucose + Sinapoyl malate (R03323)

Pathways:
  Phenylpropanoid biosynthesis (rn00940)
  Biosynthesis of secondary metabolites (rn01110)

Orthologs:
  serine carboxypeptidase-like 19 [EC:3.4.16.- 2.3.1.91] (K09756)
  serine carboxypeptidase-like 8 [EC:3.4.16.- 2.3.1.92] (K09757)
